Organism: Homo sapiens
EC: 2.4.1.17

Reactions catalysed:
Morphine + Uridine diphosphate glucuronic acid => Morphine-6-glucuronide + Uridine 5'-diphosphate
Ibuprofen + Uridine diphosphate glucuronic acid => Ibuprofen glucuronide + Uridine 5'-diphosphate

Function:
UDPGTs are of major importance in the conjugation and subsequent elimination of potentially toxic xenobiotics and endogenous compounds. This isozyme is active on polyhydroxylated estrogens (such as estriol, 4-hydroxyestrone and 2-hydroxyestriol) and xenobiotics (such as 4-methylumbelliferone, 1-naphthol, 4-nitrophenol, 2-aminophenol, 4-hydroxybiphenyl and menthol). It is capable of 6 alpha-hydroxyglucuronidation of hyodeoxycholic acid.

Enzyme or complex: UDP-glucuronosyltransferase 2B4 (UGT2B4, UniProt P06133)